Regulon: MleR regulon
Organism: Lactobacillus reuteri JCM 1112
Source: RegPrecise 3
Regulator type: Transcription factor
Regulation mode: activator
Size: 2 genes in 2 operons
Method: comparative genomics reconstruction; positions are relative to the first gene's start codon
Biological process: Malate utilization
Effector: L-malate
Regulator family: LysR
Regulator locus tag: LAR_1442, LAR_1437
Regulog: MleR - Lactobacillaceae

Regulated operons:
- mleR. Site: TATAAATAAAATTGATA at -53 (score 5.7). Genes: mleR (LAR_1442): Malate utilization transcrtional regulator MleR, LysR family.
- mleS. Site: TATCAATTTTATTTATA at -100 (score 5.7). Genes: mleS (LAR_1441): Malolactic enzyme.
